Angiomotin phosphorylation in the Hippo pathway during preimplantation mouse development
The role of angiomotin phosphorylation in the Hippo pathway during preimplantation mouse development. Yoshikazu Hirate, et al. Tissue Barriers. 2014;2:e28127. PMC4022607

Figure 1. Schematic representation of the Hippo pathway. (A) Input from divergent upstream pathways activates the core Hippo pathway. Activated Lats kinase phosphorylates Yap, leading to its cytoplasmic retention and degradation. Without nuclear Yap, the expression of Tead target genes is suppressed. In contrast, when Hippo signaling is inactive, Yap enters the nucleus, complexes with Tead, and activates the transcription of target genes. (B) The domain structures of Amot family proteins and Amot-interacting proteins. The numbers at the right of each scheme indicate the numbers of amino acid residues of the proteins. Amot has two isoforms: p130 (Amot130) and p80 (Amot80). Amot80 lacks an N-terminal domain. The N-terminal domain of Amot 130 contains three PY motifs. Yap interacts with the first two PY motifs,-, and Kibra interacts with the third PY motif. The third PY motif is not present in Amotl2. The Amot N-terminal domain also interacts with F-actin. A Lats phosphorylation site (asterisk, S176) is present within the essential region of the Amot F-actin binding domain. Merlin interacts with the coiled-coil domain of Amot. The interaction of Amot with Lats requires both the N-terminal and coiled-coil domains, but the exact interaction motifs remain unknown.,

Possible Homo sapiens genes, matched automatically to the figure's text: SAV1, MST1, LATS1, TEAD2, TEAD1, TEAD3, TEAD4, LATS2, COIL, AMOTL1, AMOTL2
